CPD-8111 (cpd29738) in ModelSEED biochemistry

Formed in:
- GTP <=> PPi + CPD-8111 (rxn30955)
Consumed in:
- 2 H2S + CPD-8111 <=> Molybdopterin (rxn30956)